Regulator: BUL1
Species: Saccharomyces cerevisiae S288C
Database: Saccharomyces Genome Database
Regulator gene: YMR275C, ubiquitin-ubiquitin ligase BUL1

Repressed targets (1):
- JEN1 (YKL217W), monocarboxylate/H+ symporter: Western blot
